# yicH

Organism: Escherichia coli K-12 MG1655
Source: RegulonDB 14.5
Location: 3830457-3832166, forward strand
Promoter sequences: the transcription start is the capital letter

Genes in order:
1. yicH (b3655): AsmA family protein YicH

Transcription units:
- yicH, from promoter yicHp, start -26 from yicH, sequence tctcacctctttaaccattcccgccttgaggattgcgcgtaaatcgtgcataactcccttAtgtgcatttcacgggatgga. Weak evidence.
